A human disease entry

## Genes
* WDR37 (WD repeat domain 37)

Name of this disease: Neurooculocardiogenitourinary syndrome
KEGG disease H02772
Category: Congenital malformation

Neurooculocardiogenitourinary syndrome (NOCGUS) is a severe multisystemic syndrome characterized by motor disorder, intellectual disability, seizures, abnormal brain structure, ocular diseases, and cardiac diseases. It has been reported that mutations in WDR37 cause this syndrome. WDR37 encodes a member of the WD40 repeat protein family, and is localized to the intermediate filaments.

## Classification
* Human diseases in ICD-11 classification > 20 Developmental anomalies > Multiple developmental anomalies or syndromes > LD2F  Syndromes with multiple structural anomalies, without predominant body system involvement

## Cross-references
* ICD-11: LD2F.Y
* OMIM: 618652

## References
* Kanca O et al. De Novo Variants in WDR37 Are Associated with Epilepsy, Colobomas, Dysmorphism, Developmental Delay, Intellectual Disability, and Cerebellar Hypoplasia. Am J Hum Genet 105:413-424 (2019) doi:10.1016/j.ajhg.2019.06.014
* Reis LM et al. De Novo Missense Variants in WDR37 Cause a Severe Multisystemic Syndrome. Am J Hum Genet 105:425-433 (2019) doi:10.1016/j.ajhg.2019.06.015
* Samejima M et al. Splicing variant of WDR37 in a case of Neurooculocardiogenitourinary syndrome. Brain Dev 46:154-159 (2024) doi:10.1016/j.braindev.2023.11.007
